Organisms with evidence: Arabidopsis thaliana, Pinus sylvestris
Source: PlantCyc 17.0

Reaction steps:
1. H2O + L-arginine <=> urea + L-ornithine (EC 3.5.3.1)
   enzyme: arginase [Arabidopsis thaliana], encoded by ARGAH2 (AT4G08870); located in chloroplast; evidence: PMID 28716421. Note: Arabidopsis genome has two copies of arginase, ARGAH1 and ARGAH2. Co-transformation of ARGAH1 or ARGAH2 with the Arabidopsis arginine decarboxylase ACD2 was able to complement a yeast putrescine mutant. Further more, agmatinase activity at low substrate concentration was detected in ARGAH2 in an in vitro enzyme assay. Both ARGAH2 and ACD2 were shown to locate in the chloroplast. The two genes were co-expressed under stress conditions such as drought, oxidative stress, wounding, and methyl jasmonate treatments.
   enzyme: arginase [Solanum lycopersicum], encoded by ARG1; evidence: PMID 15322128. Note: A cDNA clone was isolated from wound induced or jasmonic acid treated Solanum lycopersicum plants. The cDNA was recombinantly expressed in the mutant plant, purified and functionally characterized. The enzyme catalyzes the conversion of L-arginine to L-ornithine and is inhibited by NG-hydroxy-L-arginine. The gene named LeARG shares higher identity with agmatinase than with arginase of vertebrates and other organisms. LeARG is expressed in all the tissues of the plant and it may be involved in L-arginine homeostasis.
   enzyme: arginase [Solanum lycopersicum], encoded by ARG2; evidence: PMID 15322128. Note: A cDNA clone was isolated from wound induced and jasmonic acid treated Solanum lycopersicum plants. The cDNA encodes an arginase, that is strongly elicited by the MeJA. The enzyme catalyzes the conversion of L-arginine to L-ornithine. They are produced in high levels in reproductive tissues and during immature fruit development. The arginase activity is important for the induction of polyamines that promote fruit development.
   enzyme: arginase [Arabidopsis thaliana], encoded by ARGAH1 (AT4G08900); evidence: PMID 7770544. Note: A Arabidopsis thaliana cDNA clone was recovered by complementation of an arginase deficient yeast mutant. The isolates of the complemented mutant produced urea in the presence of L-arginine, indicating that the ariginase was present. This enzyme catalyzes the conversion of arginine to ornithine and it occurs as a single copy in the Arabidopsis thaliana genome.
2. L-ornithine + 2-oxoglutarate <=> L-glutamate + L-glutamate 5-semialdehyde (EC 2.6.1.13)
   no enzyme is linked to this step in the database
3. L-glutamate 5-semialdehyde + H2O + NAD+ => L-glutamate + NADH + 2 H+ (EC 1.2.1.88)
   enzyme: 1-pyrroline-5-carboxylate dehydrogenase [Arabidopsis thaliana], encoded by AT5G62530; located in mitochondrion; evidence: PMID 11532180, 15548746

Genes (5): ARGAH2, ARG1, ARG2, ARGAH1, AT5G62530

This is the pathway L-arginine degradation I (arginase pathway)

Identifier: ARGASEDEG-PWY
Pathway class: L-arginine Degradation; L-glutamate Biosynthesis
Expected taxonomic range: Embryophyta; Metazoa; Archaea; Bacteria
References: PMID 18621980, 18419821, 8759304, 6408859, 15050972, 4579440, 64178, 13192096, 3534538, 5674049, 6124533

Summary:
General Background Arginase-mediated L-arginine degradation is widely distributed in the biosphere, and is found in all primary kingdoms [PMID 8759304]. The first step in this process, catalyzed by the enzyme arginase, is the hydrolysis of L-arginine to form L-ornithine and urea. There are many variations of the arginase pathway, since the fate of the products of the arginase reaction may be different in different organisms. Variants of arginase-based L-arginine-degradation pathways include arginine degradation I (arginase pathway), arginine degradation VI (arginase 2 pathway), and arginine degradation VII (arginase 3 pathway). About This Pathway This variant is the "classical" arginase pathway, having the widest distribution. The pathway is found in mammals as well as many bacteria. In this pathway L-arginine is converted into L-glutamate in a series of three steps; following the initial step, catalyzed by arginase, L-ornithine is converted to L-glutamate γ-semialdehyde by ornithine aminotransferase (OAT). L-glutamate γ-semialdehyde undergoes a spontaneous conversion to (S)-1-pyrroline-5-carboxylate, which is then converted in the third step, catalyzed by Δ-1-pyrroline-5-carboxylate dehydrogenase, to L-glutamate. In a subsequent step glutamate dehydrogenase (GDH) removes the amino group from L-glutamate, generating 2-oxoglutarate, which is fed to the TCA cycle (see glutamate degradation I). Such conversion into L-glutamate is a common route for the degradation of amino acids, including L-glutamine, L-histidine, and L-proline (see the pathways glutamine degradation I, histidine degradation I and proline degradation). In mammals, the enzymes catalyzing the reactions of this pathway are present in the mitochondrial matrix. There are two isoforms of mammalian arginases - a mitochondrial form, including the humane arginase type 2, and a cytosolic form, which includes the human arginase type 1. The cytosolic arginases, however, are believed to be involved mostly in the urea cycle (see urea cycle) [PMID 6408859], although this notion has been questioned [PMID 15050972]. Human arginases were found in many tissues, including kidney and prostate, brain, skeletal muscle, placenta, lung, mammary gland, macrophage, uterus, testis, and gut [PMID 9256072, 15050972]. In prokaryotes, this pathway is used for the catabolism of L-arginine as either a carbon or a nitrogen source. Arginases have been detected in and characterized from several species, including bacilii [PMID 2029528, 7540694], agrobacteria [PMID 3758074, 3957872], cyanobacteria [PMID 100070, 10648527], Proteus spp. [PMID 4579440], Thermus aquaticus [PMID 64178], and mycobacteria [PMID 13192096]. However, in most of these cases the fate of L-ornithine is not known [PMID 3534538]. In some cases L-arginine can can be utilized by the organism as both carbon and nitrogen source, while in others it is used only as a nitrogen source. In addition, some organisms possess the enzyme urease, which converts the urea formed by arginase into carbon monoxide and ammonia, a favorite nitrogen source. In some strains, such as Bacillus licheniformis, the pathway is subject to strong catabolite repression during growth on glucose [PMID 5674049]. In some strains, the pathway is also subject to nitrogen catabolite repression. Such regulation is species specific and is not universal [PMID 6124533]. Although this pathway was not originally believed to act in plants, later studies provided evidence for its existence [PMID 18419821, 18621980]. For example, in Pinus sylvestris (Scots pine), this pathway appears to be required to provide the glutamate that is needed for glutamine biosynthesis during the early stages of seed germination [PMID 18621980]. However, further work will be required to determine if this is the only pathway that operates in plants, or whether additional pathways such as arginine degradation VI (arginase 2 pathway) can also contribute to arginine degradation [PMID 18419821, 9576796].
